probable binding protein component of ABC transporter (PA4497)

Organism: Pseudomonas aeruginosa PAO1
Location: Periplasmic
General function: transport, dipeptide transport
Specific function: transporter activity, dipeptide transporter activity, peptide binding